# Mlph (melanophilin)

Organism: Mus musculus
Source: PhosphoSitePlus regulatory sites

Modified sites with a known effect (1):
- S498 phosphorylation: SGKPRRKsGIPIFLP | domain Rab_eff_C | function: molecular association, regulation | protein binding: TUBA1A (disrupted) | PMID 28559319

Protein type: Adaptor/scaffold
UniProt: Q91V27
